Regulon: HrcA regulon
Species: Geobacter metallireducens GS-15
Database: RegPrecise 3
Biological process: Heat shock response
Effector: Heat shock
Regulator family: HrcA
Regulator locus tag: Gmet_3534
Regulog: HrcA - Desulfuromonadales
Regulator type: Transcription factor
Regulation mode: repressor
Size: 7 genes in 3 operons
Method: comparative genomics reconstruction; positions are relative to the first gene's start codon

Regulated operons:
Operon hrcA-grpE-dnaK-dnaJ
  Site: TTAGCACTCACCAACTCTGAGTGCTAA at -46 (score 7.4)
  hrcA (Gmet_3534): Heat shock response transcriptional regulator HrcA, HrcA family
  grpE (Gmet_3533): Heat shock protein GrpE
  dnaK (Gmet_3532): Chaperone protein DnaK
  dnaJ (Gmet_3531): Chaperone protein DnaJ
Operon groS-groL
  Site: TTAGCACTCAGCTGTATCGAGTGCTAA at -81 (score 7.4)
  groS (Gmet_0028): Heat shock protein 60 family co-chaperone GroES
  groL (Gmet_0029): Heat shock protein 60 family chaperone GroEL
Operon rpoH
  Site: TTAGCACTCAGACAAACCGAGTGCTAA at -64 (score 7.3)
  rpoH (Gmet_2854): Heat shock response RNA polymerase sigma factor RpoH (Sigma 32)
